Organisms with evidence: Arabidopsis thaliana, Escherichia coli str. K-12 substr. MG1655, Escherichia coli BL21(DE3), Shewanella oneidensis MR-1
Source: MetaCyc
The source copy stores no step order; order and directions below are inferred from shared metabolites.

Steps:
1. D-ribulose 5-phosphate <=> aldehydo-D-arabinose 5-phosphate (EC 5.3.1.13)
   enzyme: arabinose-5-phosphate isomerase [Arabidopsis thaliana], encoded by KDSD (At3g54690)
   enzyme: D-arabinose 5-phosphate isomerase [Escherichia coli], encoded by kdsD (b3197); inhibited by Cd2+, phosphate, Zn2+, Hg2+, p-chloromercuribenzoate; located in cytosol
   enzyme: D-arabinose 5-phosphate isomerase [Escherichia coli], encoded by gutQ (b2708); inhibited by Zn2+; located in cytosol
2. aldehydo-D-arabinose 5-phosphate <=> D-arabinofuranose 5-phosphate (spontaneous)
3. D-arabinofuranose 5-phosphate + H2O + phosphoenolpyruvate => 3-deoxy-D-manno-octulosonate 8-phosphate + phosphate (EC 2.5.1.55)
   enzyme: 3-deoxy-D-manno-octulosonate 8-phosphate synthase [Escherichia coli], encoded by kdsA (b1215); inhibited by D-ribose 5-phosphate (competitive), phosphate (noncompetitive), Hg2+, Zn2+, Cu2+, 3-deoxy-D-manno-octulosonate 8-phosphate (competitive), diethylpyrocarbonate, Cd2+; located in cytosol
   enzyme: 3-deoxy-8-phosphooctulonate synthase [Arabidopsis thaliana], encoded by kdsA1 (At1g79500)
4. 3-deoxy-D-manno-octulosonate 8-phosphate + H2O => 3-deoxy-α-D-manno-2-octulosonate + phosphate (EC 3.1.3.45)
   enzyme: 3-deoxy-D-manno-octulosonate 8-phosphate phosphatase [Escherichia coli], encoded by kdsC (ECBD_0544); cofactors: Mg2+; activated by Co2+
5. 3-deoxy-α-D-manno-2-octulosonate + oxygen => 3,8-dideoxy-8-oxo-α-D-manno-octulosonate + hydrogen peroxide (EC 1.1.3.48)
   enzyme: 3-deoxy-D-manno-octulosonate 8-dehydrogenase [Shewanella oneidensis], encoded by kdnB (SO_2477); cofactors: Fe2+
6. 3,8-dideoxy-8-oxo-α-D-manno-octulosonate + L-glutamate <=> 8-amino-3,8-dideoxy-α-D-manno-octulosonate + 2-oxoglutarate (EC 2.6.1.109)
   enzyme: 8-amino-3,8-dideoxy-D-manno-octulosonate transaminase [Shewanella oneidensis], encoded by kdnA (SO_2476); cofactors: pyridoxal 5'-phosphate
7. 8-amino-3,8-dideoxy-α-D-manno-octulosonate + CTP => CMP-8-amino-3,8-dideoxy-α-D-manno-octulosonate + diphosphate (EC 2.7.7.90)
   enzyme: 8-amino-3,8-dideoxy-manno-octulosonate cytidylyltransferase [Shewanella oneidensis], encoded by kdsB (SO_2478)

Genes (9): KDSD, kdsD, gutQ, kdsA, kdsA1, kdsC, kdnB, kdnA, kdsB

Pathway name: CMP-8-amino-3,8-dideoxy-D-manno-octulosonate biosynthesis

Identifier: PWY-7674
Synonyms: CMP-Kdo8N biosynthesis I
Pathway class: CMP-3-deoxy-D-manno-octulosonate Biosynthesis; CMP-sugar Biosynthesis
Expected taxonomic range: Shewanellaceae
Key reactions: 3-deoxy-D-manno-octulosonate 8-dehydrogenase; 8-amino-3,8-dideoxy-D-manno-octulosonate transaminase
